CNP
Organism: Homo sapiens
Identifier: P09543
Protein name: Myelin protein CNP

Regulation collected from pathway and interaction resources:
PRKCD (Protein kinase C delta type) acts on CNP [HPRD, PhosphoPoint, PhosphoSite, phosphoELM; PMID 10646504]
Signalling regulators without a cited paper, each acts on CNP: PRKCA, PRKCB, PRKCE, PRKCG [PhosphoSite, phosphoELM]
TSC22D1 (TSC22 domain family protein 1) induces transcription of CNP [ExTRI, TRRUST, DoRothEA confidence D; PMID 20802130, 9022669]
Phosphorylation at Ser9 by PRKCA [PhosphoSite, phosphoELM]; PRKCB [PhosphoSite, phosphoELM]; PRKCG [PhosphoSite, phosphoELM]; PRKCD [PhosphoSite, phosphoELM]; PRKCE [PhosphoSite, phosphoELM]
Binding partners, no direction known: HEBP1 [KEGG]; KLF2 [KEGG]; MTNR1A [HPRD, SPIKE; PMID 17215244, 17145710]; NFE2L2 [KEGG]

Intercellular roles and location: ecm, extracellular, intracellular